LE 540
Homo sapiens, Comparative Toxicogenomics Database, MeSH C104183

Interactions in context:
- LE 540 inhibits the reaction [Tretinoin results in increased expression of and results in increased activity of PIK3CB protein] (PMID 16043647)
